MNXR99326: Beta oxidation of fatty acid

Reaction: octanoyl-CoA (MNXM1093479) + 5 NADH (MNXM10) + 5 acetyl-CoA (MNXM1104266) + 5 H(+) (MNXM1) + 2 H2O2 (MNXM732620) = (6Z,9Z,12Z)-octadecatrienoyl-CoA (MNXM1104071) + 5 CoA (MNXM727276) + 2 O2 (MNXM735438) + 5 NAD(+) (MNXM8) + 5 H2O (WATER)
Mass and charge balanced.
Compounds:
- octanoyl-CoA (MNXM1093479; chebi:57386), C29H46N7O17P3S, charge -4, SMILES CCCCCCCC(=O)SCCNC(=O)CCNC(=O)[C@H](O)C(C)(C)COP(=O)([O-])OP(=O)([O-])OC[C@H]1O[C@@H](N2C=NC3=C2N=CN=C3N)[C@H](O)[C@@H]1OP(=O)([O-])[O-]
- NADH (MNXM10; chebi:57945), C21H27N7O14P2, charge -2, SMILES NC(=O)C1=CN([C@@H]2O[C@H](COP(=O)([O-])OP(=O)([O-])OC[C@H]3O[C@@H](N4C=NC5=C4N=CN=C5N)[C@H](O)[C@@H]3O)[C@@H](O)[C@H]2O)C=CC1
- acetyl-CoA (MNXM1104266; chebi:57288), C23H34N7O17P3S, charge -4, SMILES CC(=O)SCCNC(=O)CCNC(=O)[C@H](O)C(C)(C)COP(=O)([O-])OP(=O)([O-])OC[C@H]1O[C@@H](N2C=NC3=C2N=CN=C3N)[C@H](O)[C@@H]1OP(=O)([O-])[O-]
- H(+) (MNXM1; mnx:PROTON), H, charge 1, SMILES [H+]
- H2O2 (MNXM732620; chebi:16240), H2O2, charge 0, SMILES [H]OO[H]
- (6Z,9Z,12Z)-octadecatrienoyl-CoA (MNXM1104071; chebi:57363), C39H60N7O17P3S, charge -4, SMILES CCCCC/C=C\C/C=C\C/C=C\CCCCC(=O)SCCNC(=O)CCNC(=O)[C@H](O)C(C)(C)COP(=O)([O-])OP(=O)([O-])OC[C@H]1O[C@@H](N2C=NC3=C2N=CN=C3N)[C@H](O)[C@@H]1OP(=O)([O-])[O-]
- CoA (MNXM727276; chebi:57287), C21H32N7O16P3S, charge -4, SMILES CC(C)(COP(=O)([O-])OP(=O)([O-])OC[C@H]1O[C@@H](N2C=NC3=C2N=CN=C3N)[C@H](O)[C@@H]1OP(=O)([O-])[O-])[C@@H](O)C(=O)NCCC(=O)NCCS
- O2 (MNXM735438; chebi:15379), O2, charge 0, SMILES O=O
- NAD(+) (MNXM8; chebi:57540), C21H26N7O14P2, charge -1, SMILES NC(=O)C1=CC=C[N+]([C@@H]2O[C@H](COP(=O)([O-])OP(=O)([O-])OC[C@H]3O[C@@H](N4C=NC5=C4N=CN=C5N)[C@H](O)[C@@H]3O)[C@@H](O)[C@H]2O)=C1
- H2O (WATER; mnx:WATER), H2O, charge 0, SMILES [H]O[H]

The same reaction in each source database:
- BiGG FAOXC183806m (Beta oxidation of fatty acid): 5 Acetyl-CoA + 2 Hydrogen peroxide + 5 H+ + 5 Nicotinamide adenine dinucleotide - reduced + Octanoyl-CoA (n-C8:0CoA) = 5 Coenzyme A + 5 H2O H2O + 5 Nicotinamide adenine dinucleotide + 2 O2 O2 + Gamma-linolenoyl-CoA
- BiGG FAOXC183806x (Beta oxidation of long chain fatty acid): 5 Acetyl-CoA + 2 Hydrogen peroxide + 5 H+ + 5 Nicotinamide adenine dinucleotide - reduced + Octanoyl-CoA (n-C8:0CoA) = 5 Coenzyme A + 5 H2O H2O + 5 Nicotinamide adenine dinucleotide + 2 O2 O2 + Gamma-linolenoyl-CoA
- VMH FAOXC183806m: 5 Water + 2 O2 + 5 Nicotinamide adenine dinucleotide + 5 Coenzyme A + gamma-linolenoyl-CoA(4-) => 5 h + 5 Nicotinamide adenine dinucleotide - reduced + 5 Acetyl-CoA + 2 Hydrogen peroxide + Octanoyl-CoA (n-C8:0CoA)
- VMH FAOXC183806x: 5 Nicotinamide adenine dinucleotide + 5 Coenzyme A + 2 O2 + 5 Water + gamma-linolenoyl-CoA(4-) => 5 h + 5 Nicotinamide adenine dinucleotide - reduced + 5 Acetyl-CoA + Octanoyl-CoA (n-C8:0CoA) + 2 Hydrogen peroxide
